# (R)-mevalonate:NADP+ oxidoreductase
KEGG reaction R02247

[Equation]
(R)-Mevalonate + NADP+ <=> Mevaldate + NADPH + H+

[Compounds]
NADPH (C00005, C21H30N7O17P3)
NADP+ (C00006, C21H29N7O17P3)
H+ (C00080, H)
(R)-Mevalonate (C00418, C6H12O4)
Mevaldate (C00772, C6H10O4)

[Substrate-product pairs]
NADPH / NADP+ (RC00001)
(R)-Mevalonate / Mevaldate (RC00170)

[Enzymes]
alcohol dehydrogenase (NADP+) (EC 1.1.1.2)

[Cross-references]
RHEA: 20196
